A compound

[Properties]
Formula: C15H20O4
Exact mass: 264.1362
Mol weight: 264.32

[Classification]
Phytochemical compounds > Terpenoids > Sesquiterpenoids (C15) > Pseudoguaianolide

Name of this compound: Vermeerin
KEGG compound C09574

[Cross-references]
CAS: 16983-23-6
PubChem: 11765
KNApSAcK: C00003383
NIKKAJI: J14.131C
